Transcription factor: APC (APC regulator of Wnt signaling pathway)
Species: Homo sapiens
Database: OmniPath curated transcription factor targets

Targets, with the resources that list them (12):
- AKT1 (AKT serine/threonine kinase 1): TRRUST; PMID 15888491
- AMHR2 (anti-Mullerian hormone receptor type 2): TRRUST; PMID 12724325
- BIRC5 (baculoviral IAP repeat containing 5): TRRUST; PMID 11751382
- DLG1 (discs large MAGUK scaffold protein 1): TRRUST; PMID 21858148
- DNMT1 (DNA methyltransferase 1): TRRUST; PMID 12538344
- F8 (coagulation factor VIII): TRRUST; PMID 12010799
- KLF4 (KLF transcription factor 4): TRRUST; PMID 12387883
- MYC (MYC proto-oncogene, bHLH transcription factor): TRRUST; PMID 16510874
- NOS2 (nitric oxide synthase 2): TRRUST; PMID 11935128
- ODC1 (ornithine decarboxylase 1): SIGNOR, TRRUST; PMID 12112318
- PTGS2 (prostaglandin-endoperoxide synthase 2): TRRUST; PMID 10772828, 11396184, 12566320
- SGK1 (serum/glucocorticoid regulated kinase 1): TRRUST; PMID 18487207
